MNXR148490: Protein-glutamine:amine gamma-glutamyltransferase

Reaction: Protein glutamine + Alkylamine = NH4(+) + Protein N5-alkylglutamine
Not balanced or not checked.
Compounds:
- Protein glutamine (MNXM6401; keggC:C02583), C6H9N3O3*2, charge 0, SMILES [*]NC(=O)[C@H](CCC(N)=O)NC([*])=O
- Alkylamine (MNXM730123; seedM:cpd11929), H3N*, charge 1, SMILES [*][N+]([H])([H])[H]
- NH4(+) (MNXM729302; chebi:28938), H4N, charge 1, SMILES [H][N+]([H])([H])[H]
- Protein N5-alkylglutamine (MNXM732493; keggC:C03636), C6H8N3O3*3, charge 0, SMILES [*]NC(=O)CC[C@H](NC([*])=O)C(=O)N[*]
EC numbers: 2.3.2.13 (protein-glutamine gamma-glutamyltransferase)

The same reaction in each source database:
- ModelSEED rxn06546 (Protein-glutamine:amine gamma-glutamyltransferase; R03983): Alkylamine + Protein glutamine = NH3 + Protein N5-alkylglutamine
